heme biosynthesis
Source: HumanCyc, through Pathway Commons. Organism: Homo sapiens.
Genes (9): ALAD, ALAS1, ALAS2, CPOX, FECH, HMBS, PPOX, UROD, UROS
Small molecules (15): 5-ammoniolevulinate; HEME; acifluorfen; ammonium; coenzyme A(4-); coproporphyrinogen III(4-); glycine zwitterion; hydrogen peroxide; iron(2+); porphobilinogen(1-); preuroporphyrinogen(8-); protoporphyrin(2-); protoporphyrinogen(2-); succinyl-CoA(5-); uroporphyrinogen III(8-)
The pairs below are inferred automatically from reactions and complexes. Any citations are for those, not for the pair itself.

Network:
- acifluorfen affects PPOX [PMID 7697001, 8771201].
- ALAD catalyses a step that precedes the step catalysed by HMBS [PMID 457661, 2875434, 6769048, 7354069, 7354072, 10706561 and 4 more].
- Each of ALAS1, ALAS2 catalyses a step that precedes the step catalysed by ALAD [PMID 457661, 2095458, 11032836].
- CPOX catalyses a step that precedes the step catalysed by PPOX [PMID 666752, 8159699, 8771201, 16176984, 16258391, 23467411].
- HMBS catalyses a step that precedes the step catalysed by UROS [PMID 2875434, 3174619, 3805019, 6769048, 7354069, 7592565 and 2 more].
- PPOX catalyses a step that precedes the step catalysed by FECH [PMID 8276824, 8771201].
- UROD catalyses a step that precedes the step catalysed by CPOX [PMID 3015909, 8159699, 8407975, 14633982].
- UROS catalyses a step that precedes the step catalysed by UROD [PMID 3015909, 3174619, 3805019, 6822570, 7592565, 8644733 and 3 more].
- Each of iron(2+), protoporphyrin(2-) is consumed under control of FECH [PMID 3327432, 8276824, 11175906].
- 5-ammoniolevulinate is consumed under control of ALAD [PMID 457661, 7354072, 10706561, 11032836, 11032841, 15381398].
- succinyl-CoA(5-) is consumed under control of ALAS1, ALAS2 [PMID 1939222, 2095458, 2263504, 16121195].
- glycine zwitterion is consumed under control of ALAS1, ALAS2 [PMID 1939222, 2095458, 16121195].
- protoporphyrinogen(2-) is consumed under control of PPOX [PMID 8771201, 23467411].
- uroporphyrinogen III(8-) is consumed under control of UROD [PMID 3015909, 6822570, 8644733, 9564029, 14633982].
- coproporphyrinogen III(4-) is consumed under control of CPOX [PMID 666752, 8159699, 8407975, 16176984, 16258391].
- preuroporphyrinogen(8-) is consumed under control of UROS [PMID 3174619, 3805019, 7592565, 11689424].
- porphobilinogen(1-) is consumed under control of HMBS [PMID 2875434, 6769048, 7354069, 12773194].
- Each of iron(2+), protoporphyrin(2-) is used to produce HEME.
- 5-ammoniolevulinate is used to produce porphobilinogen(1-) [PMID 7354072, 10706561, 11032836, 11032841, 15381398].
- succinyl-CoA(5-) is used to produce 5-ammoniolevulinate [PMID 1939222, 16121195]; coenzyme A(4-) [PMID 1939222, 2263504, 7592562, 8076640, 9620315, 9765290 and 12 more].
- glycine zwitterion is used to produce 5-ammoniolevulinate [PMID 1939222, 16121195]; coenzyme A(4-) [PMID 931988, 1939222, 2037576, 3705620, 7802672, 8034703 and 6 more].
- protoporphyrinogen(2-) is used to produce hydrogen peroxide, protoporphyrin(2-) [PMID 8771201, 23467411].
- uroporphyrinogen III(8-) is used to produce coproporphyrinogen III(4-) [PMID 3015909, 6822570, 8644733, 9564029].
- coproporphyrinogen III(4-) is used to produce protoporphyrinogen(2-) [PMID 666752, 8159699, 8407975, 16176984, 16258391].
- preuroporphyrinogen(8-) is used to produce uroporphyrinogen III(8-) [PMID 3174619, 3805019, 7592565].
- porphobilinogen(1-) is used to produce ammonium, preuroporphyrinogen(8-) [PMID 2875434, 7354069, 12773194].
- ALAD controls production of porphobilinogen(1-) [PMID 457661, 7354072, 10706561, 11032836, 11032841, 15381398].
- Each of ALAS1, ALAS2 controls production of 5-ammoniolevulinate [PMID 1939222, 2095458, 16121195]; coenzyme A(4-) [PMID 1939222, 2095458, 2263504, 16121195].
- CPOX controls production of protoporphyrinogen(2-) [PMID 666752, 8159699, 8407975, 16176984, 16258391].
- FECH controls production of HEME [PMID 8276824].
- HMBS controls production of ammonium, preuroporphyrinogen(8-) [PMID 2875434, 6769048, 7354069, 12773194].
- PPOX controls production of hydrogen peroxide, protoporphyrin(2-) [PMID 8771201, 23467411].
- UROD controls production of coproporphyrinogen III(4-) [PMID 3015909, 6822570, 8644733, 9564029, 14633982].
- UROS controls production of uroporphyrinogen III(8-) [PMID 3174619, 3805019, 7592565, 11689424].
- iron(2+) reacts with protoporphyrin(2-) [PMID 3327432, 11175906].
- succinyl-CoA(5-) reacts with glycine zwitterion [PMID 1939222, 16121195].